Curated chemical-gene interactions, Comparative Toxicogenomics Database
Organism: Homo sapiens

The compound results in increased expression of protein:
- EDN1 (PMID 16895544)

Compound: lignoceric acid (MeSH C010210)
